MNXR201760: reaction in the MetaNetX namespace

Reaction: NADH (MNXM10) + H(+) (MNXM1) + 3,22-dioxochol-4-en-24-oyl-CoA (MNXM9940) = (22S)-hydroxy-3-oxo-chol-4-ene-24-oyl-CoA (MNXM1377764) + NAD(+) (MNXM8)
Mass and charge balanced.
Compounds:
- NADH (MNXM10; chebi:57945), C21H27N7O14P2, charge -2, SMILES NC(=O)C1=CN([C@@H]2O[C@H](COP(=O)([O-])OP(=O)([O-])OC[C@H]3O[C@@H](N4C=NC5=C4N=CN=C5N)[C@H](O)[C@@H]3O)[C@@H](O)[C@H]2O)C=CC1
- H(+) (MNXM1; mnx:PROTON), H, charge 1, SMILES [H+]
- 3,22-dioxochol-4-en-24-oyl-CoA (MNXM9940; chebi:86014), C45H64N7O19P3S, charge -4, SMILES C[C@H](C(=O)CC(=O)SCCNC(=O)CCNC(=O)[C@H](O)C(C)(C)COP(=O)([O-])OP(=O)([O-])OC[C@H]1O[C@@H](N2C=NC3=C2N=CN=C3N)[C@H](O)[C@@H]1OP(=O)([O-])[O-])[C@H]1CC[C@H]2[C@@H]3CCC4=CC(=O)CC[C@]4(C)[C@H]3CC[C@]12C
- (22S)-hydroxy-3-oxo-chol-4-ene-24-oyl-CoA (MNXM1377764; chebi:192468), C45H66N7O19P3S, charge -4, SMILES C[C@@H]([C@H]1CC[C@H]2[C@@H]3CCC4=CC(=O)CC[C@]4(C)[C@H]3CC[C@]12C)[C@@H](O)CC(=O)SCCNC(=O)CCNC(=O)[C@H](O)C(C)(C)COP(=O)([O-])OP(=O)([O-])OC[C@H]1O[C@@H](N2C=NC3=C2N=CN=C3N)[C@H](O)[C@@H]1OP(=O)([O-])[O-]
- NAD(+) (MNXM8; chebi:57540), C21H26N7O14P2, charge -1, SMILES NC(=O)C1=CC=C[N+]([C@@H]2O[C@H](COP(=O)([O-])OP(=O)([O-])OC[C@H]3O[C@@H](N4C=NC5=C4N=CN=C5N)[C@H](O)[C@@H]3O)[C@@H](O)[C@H]2O)=C1

The same reaction in each source database:
- Rhea 72583: (22S)-hydroxy-3-oxo-chol-4-ene-24-oyl-CoA + NAD(+) = 3,22-dioxochol-4-en-24-oyl-CoA + NADH + H(+)
